Organism: Ruminiclostridium cellulolyticum (strain ATCC 35319 / DSM 5812 / JCM 6584 / H10) (Clostridium cellulolyticum)

Sub-pathway: phosphatidylethanolamine from CDP-diacylglycerol
Step 2 of 2: Phosphatidylserine decarboxylase proenzyme, gene psd (Ccel_2613), UniProt B8I6U9, EC 4.1.1.65
  a 1,2-diacyl-sn-glycero-3-phospho-L-serine + H(+) = a 1,2-diacyl-sn-glycero-3-phosphoethanolamine + CO2 [RHEA:20828]
  Cofactors: pyruvate
  Location: Cell membrane; Peripheral membrane protein
  Function: Catalyzes the formation of phosphatidylethanolamine (PtdEtn) from phosphatidylserine (PtdSer).
  Evidence for the pathway: by sequence model

Pathway: phosphatidylethanolamine biosynthesis (phospholipid metabolism) in Ruminiclostridium cellulolyticum (strain ATCC 35319 / DSM 5812 / JCM 6584 / H10) (Clostridium cellulolyticum).
